Pathway: polypeptide chain elongation
Organism: Bacillus anthracis

Class: Protein biosynthesis

Member: Elongation factor P, gene efp (BA_4421), UniProt Q6KMS8
  Location: Cytoplasm
  Function: Involved in peptide bond synthesis. Stimulates efficient translation and peptide-bond synthesis on native or reconstituted 70S ribosomes in vitro. Probably functions indirectly by altering the affinity of the ribosome for aminoacyl-tRNA, thus increasing their reactivity as acceptors for peptidyl transferase.
  Evidence for the pathway: by sequence model
